A compound

Properties:
- Formula: C10H20O7P2
- Exact mass: 314.0684
- Mol weight: 314.21

Classification:
- Phytochemical compounds > Terpenoids > Monoterpenoids (C10) > Linear monoterpenes

This compound is Linalyl diphosphate.
KEGG compound C05308
Also called: LPP

Cross-references:
- PubChem: 7690
- ChEBI: 6468
- KNApSAcK: C00000832 C00000833
- J-GLOBAL: J1.003.191E
